Pathway figure: Schematic summarizing findings and proposed mechanism of placental lipid metabolism in obese women
Paper: Effect of Maternal Obesity on Placental Lipid Metabolism. Virtu Calabuig-Navarro, et al. Endocrinology. 2017 Aug 1;158(8):2543-2555. PMC5551552, F5
Automatic matches of the figure's words to Homo sapiens gene names (unchecked): DBP, DGAT1, PLIN2, TG, PPARA, MT-CYB

Caption: Schematic summarizing findings and proposed mechanism of placental lipid metabolism in obese women. Long-chain FA (e.g., palmitate, C16:0), once taken up by the trophoblast, preferentially enter the esterification pathway, due to the upregulation (red) of several key components under the transcriptional control of PPARγ: SCD1 catalyzes the desaturation of palmitate to its monounsaturated counterpart, palmitoleate (C16:1), one of the most abundant FA in PL, triglycerides, and cholesterol esters; DGAT1 is the final committed step in triglycerides synthesis. As a result, rates of palmitate esterification are higher in placentas of obese women, as are content of PL, triglycerides, and cholesterol esters. Low expression (green) of PPARα, a transcriptional activator of CPT1 (a key enzyme necessary for palmitate entry into mitochondria), and PGC1-α (involved in mitochondrial biosynthesis), results in fewer mitochondria (evidenced by low CytB). Lower mitochondrial content drives palmitate to peroxisomes, whose β-oxidation machinery (DBP, COT) is upregulated, shortening the excess palmitate, thus allowing the smaller FA (<8 carbons) to bypass CPT1 and enter the mitochondria via diffusion, or the upregulated components of the carnitine shuttle (CACT, CPT2), thus maintaining overall β-oxidation capacity.
